Ortholog: phyllopod
KEGG ortholog K20233
Symbol: PHYL

[Pathways]
- MAPK signaling pathway - fly (map04013)

[Genes in model organisms]
- Drosophila melanogaster (fruit fly): phyl

[References]
- Dickson BJ et al. Control of Drosophila photoreceptor cell fates by phyllopod, a novel nuclear protein acting downstream of the Raf kinase. Cell 80:453-62 (1995) PMID:7859287
- Chang HC et al. phyllopod functions in the fate determination of a subset of photoreceptors in Drosophila. Cell 80:463-72 (1995) PMID:7888014
